# 7alpha,12alpha-Dihydroxy-3-oxochol-4-en-24-oyl-CoA
KEGG compound C21469

Properties:
Formula: C45H70N7O20P3S
Exact mass: 1153.3609
Mol weight: 1154.06

Reactions:
7alpha,12alpha-Dihydroxy-3-oxochol-4-en-24-oyl-CoA <=> 12alpha-Hydroxy-3-oxochola-4,6-dien-24-oyl-CoA + H2O (R11565, EC 4.2.1.106)
7alpha,12alpha-Dihydroxy-3-oxochol-24-oyl-CoA + NAD+ <=> 7alpha,12alpha-Dihydroxy-3-oxochol-4-en-24-oyl-CoA + NADH + H+ (R12109, EC 1.3.1.115)

Cross-references:
PubChem: 329970421
